Regulation of IFNG signaling

Organism: Homo sapiens
Source: Reactome R-HSA-877312; GO: regulation of type II interferon-mediated signaling pathway (GO:0060334)

Parent pathway: Interferon gamma signaling

At least three different classes of negative regulators exist to control the extent of INFG stimulation and signaling. These include the feedback inhibitors belonging to protein family suppressors of cytokine signaling (SOCS), the Scr-homology 2 (SH2)-containing protein tyrosine phosphatases (SHPs), and the protein inhibitors of activated STATs (PIAS). The induction of these regulators seems to be able to stop further signal transduction by inhibiting various steps in IFNG cascade.
References, PMID: 10526574, 12645661, 18031232

Steps (the source gives no order):

(1) PIAS1 binds p-STAT1 dimer
PIAS1 protein interacts directly with phoshorylated STAT1 dimers and inhibit the transcriptional activity of STAT1 by blocking the DNA-binding domain of STAT1. It has also been suggested that PIAS proteins might regulate transcription by promoting small ubiquitin-related modifier (SUMO1) conjugation of STAT1. The significance of STAT1 sumoylation in regulating STAT1 activity is controversial and needs to be clarified.
Inputs: PIAS1 + SUMO1 + p-STAT1 homodimer
Outputs: p-STAT1 dimer:PIAS:SUMO1
Location: nucleoplasm
Where:
  p-STAT1 homodimer = complex of 2 p-STAT1-alpha {O4'-phospho-L-tyrosine at 701, O-phospho-L-serine at 727}
  p-STAT1 dimer:PIAS:SUMO1 = complex of PIAS1, SUMO1, p-STAT1 homodimer
References, PMID: 12855578, 10805787, 18031232
Follows, from another pathway: Translocation of STAT1 dimer to nucleus (in Interferon gamma signaling)

(2) Dephosphorylation of JAKs by PTPs
Protein tyrosine phosphatases (PTPs) SHP1 and SHP2 down regulate the IFNG signaling by dephosphorylating the tyrosine residues critical to the activation of JAK kinases. PTP1B interacts directly with JAK2 but not JAK1 and dephosphorylate the tyrosine Y1007 on JAK2.
Inputs: IFNG:IFNGR1:p-JAK1:IFNGR2:p-JAK2 [plasma membrane] + H2O [cytosol]
Outputs: IFNG:IFNGR complex [plasma membrane] + 2 Pi [cytosol]
Enzyme or catalyst: PTPs-SHP1/2/PTP1B [cytosol], protein tyrosine phosphatase activity (EC 3.1.3.48)
Where:
  IFNG:IFNGR1:p-JAK1:IFNGR2:p-JAK2 = complex of IFNG dimer, IFNGR complex with p-JAK
  IFNG dimer = complex of 2 IFNG
  IFNGR complex with p-JAK = complex of 2 IFNGR2:p-JAK2, 2 IFNGR1:p-JAK1
  IFNGR2:p-JAK2 = complex of p-Y1007-JAK2, IFNGR2
  p-Y1007-JAK2: with O4'-phospho-L-tyrosine at 1007
  IFNGR1:p-JAK1 = complex of p-JAK1 {O4'-phospho-L-tyrosine}, IFNGR1
  IFNG:IFNGR complex = complex of IFNG dimer, IFNGR1:JAK1:INFGR2:JAK2
  IFNGR1:JAK1:INFGR2:JAK2 = complex of 2 IFNGR1:JAK1, 2 IFNGR2:JAK2
  IFNGR1:JAK1 = complex of IFNGR1, JAK1
  IFNGR2:JAK2 = complex of JAK2, IFNGR2
  PTPs-SHP1/2/PTP1B = any of PTPN6, PTPN11, PTPN1
References, PMID: 8943354
Follows, from another pathway: Transphosphorylation of JAK1 (in Interferon gamma signaling)

(3) SOCS-1 and SOCS-3 binds to p-JAK2
SOCS-1 and SOCS-3 coprecipitates with JAK kinases upon IFNG stimulation and are able to inhibit the JAK-STAT pathway, although with different affinity and kinetics. SOCS1 and SOCS3 binds to phosphorylated JAK1/2 and prevent the tyrosine kinase activity of JAKs through their kinase inhibitory region (KIR), thereby inhibiting downstream IFNG signaling. SOCS1 may also prevent IFNG signaling by targeting the signaling machinery to ubiquitin-proteasomal degradation pathway.
Inputs: IFNG:IFNGR1:JAK1:IFNGR2:p-JAK2 [plasma membrane] + SOCS-1 and SOCS-3 [cytosol]
Outputs: IFNG:IFNGR1:JAK1:IFNGR2:p-JAK2:SOCS-1/-3 [plasma membrane]
Where:
  IFNG:IFNGR1:JAK1:IFNGR2:p-JAK2 = complex of IFNGR complex with p-JAK2, IFNG dimer
  IFNGR complex with p-JAK2 = complex of 2 IFNGR1:JAK1, 2 IFNGR2:p-JAK2
  SOCS-1 and SOCS-3 = any of SOCS1, SOCS3
  IFNG:IFNGR1:JAK1:IFNGR2:p-JAK2:SOCS-1/-3 = complex of IFNG:IFNGR1:JAK1:IFNGR2:p-JAK2, SOCS-1 and SOCS-3
References, PMID: 10064597, 10421843
Follows, from another pathway: Phosphorylation of JAK2 (in Interferon gamma signaling)

(4) Dephosphorylation of p-STAT1 dimer by nuclear isoform of TCPTP
The nuclear isoform of T cell protein tyrosine phosphatase (TC-PTP) referred as TC45 (or TC-PTPa) dephosphorylates p-STAT1 dimer in the nucleus. It can also dephosphorylate p-JAK1/3 in IFNG stimulated cells.
Inputs: p-STAT1 homodimer + H2O
Outputs: 2 STAT1-1 + 4 Pi
Location: nucleoplasm
Enzyme or catalyst: PTPN2-1, protein tyrosine phosphatase activity (EC 3.1.3.48)
References, PMID: 12138178, 11909529
Follows, from another pathway: Translocation of STAT1 dimer to nucleus (in Interferon gamma signaling)

Participating genes (14): IFNG, IFNGR1, IFNGR2, JAK1, JAK2, PIAS1, PTPN1, PTPN11, PTPN2, PTPN6, SOCS1, SOCS3, STAT1, SUMO1